OptFlux repository model Arabidopsis_core_model: glutamate synthesis
Organism: Arabidopsis thaliana
7 reactions and 9 genes.

reaction | equation | compartment | EC | gene rule | PMID
GluSNADP_h: Glu synthase | H+, proton + NADPH + alpha-Ketoglutarate, 2-Oxoglutarate + Glutamine <-> NADP+ + 2 Glutamate | chloroplast | 1.4.1.13 | GLT1 [AT5G53460] | -
Glnase_c | H2O, water + Glutamine -> Glutamate + Ammonia | cytosol | 3.5.1.2 | PDX2 [AT5G60540] | -
GluDH3NADP_c: Glu dehydrogenase | H2O, water + NADP+ + Glutamate <-> NADPH + alpha-Ketoglutarate, 2-Oxoglutarate + Ammonia | cytosol | 1.4.1.4 | AT1G51720 | -
GluSNAD_h: Glu synthase | H+, proton + NADH + alpha-Ketoglutarate, 2-Oxoglutarate + Glutamine -> NAD+ + 2 Glutamate | chloroplast | 1.4.1.14 | GLT1 [AT5G53460] | -
GluSFd_h: Glu synthase (FeS-Fd) | 2 H+, proton + 2 Reduced ferredoxin + alpha-Ketoglutarate, 2-Oxoglutarate + Glutamine -> 2 Oxidized ferredoxin + 2 Glutamate | chloroplast | 1.4.7.1 | GLU1 [AT5G04140] or GLU2 [AT2G41220] | -
GluDH1NAD_m: Glu dehydrogenase | H+, proton + NADH + alpha-Ketoglutarate, 2-Oxoglutarate + Ammonia -> NAD+ + H2O, water + Glutamate | mitochondrion | 1.4.1.3 | 6*(GDH1 [AT5G18170] or GDH2 [AT5G07440] or GDH3 [AT3G03910]) | -
GluDH1NADP_m: Glu dehydrogenase | H+, proton + alpha-Ketoglutarate, 2-Oxoglutarate + Ammonia + NADPH <-> H2O, water + NADP+ + Glutamate | mitochondrion | 1.4.1.3 | 6*(GDH1 [AT5G18170] or GDH2 [AT5G07440] or GDH3 [AT3G03910]) | -

Genes: GLT1, AT1G51720, PDX2, GLU1, GLU2, 6*, GDH1, GDH2, GDH3